Pathway figure: Immunosuppressive pathways involving tryptophan
Paper: Targeting pivotal amino acids metabolism for treatment of leukemia. Jiankun Hong, et al. Heliyon. 2024 Dec 15;10(23). PMC11626780, F5
Automatic matches of the figure's words to Homo sapiens gene names (unchecked): SLC7A8, IDO1, TDO2, SLC36A4

Caption: Immunosuppressive pathways involving tryptophan. Tryptophan regulation of the Kynurenine pathway affects the activity of the immune system against leukemia cells. The details have been described in 1.4 Tryptophan
